pentanoate(out) + dehydroepiandrosterone 3-sulfate(in) = pentanoate(in) + dehydroepiandrosterone 3-sulfate(out)
Rhea reaction RHEA:72571

Left side:
- pentanoate [valerate] (outside): CHEBI:31011; formula C5H9O2, charge -1; SMILES CCCCC(=O)[O-]
- dehydroepiandrosterone 3-sulfate [dehydroepiandrosterone sulfate(1−)] (inside): CHEBI:57905; formula C19H27O5S, charge -1; SMILES C[C@]12CC[C@H](OS(=O)(=O)[O-])CC1=CC[C@@H]1[C@@H]2CC[C@]2(C)C(=O)CC[C@@H]12
Right side:
- pentanoate [valerate] (inside): CHEBI:31011; formula C5H9O2, charge -1; SMILES CCCCC(=O)[O-]
- dehydroepiandrosterone 3-sulfate [dehydroepiandrosterone sulfate(1−)] (outside): CHEBI:57905; formula C19H27O5S, charge -1; SMILES C[C@]12CC[C@H](OS(=O)(=O)[O-])CC1=CC[C@@H]1[C@@H]2CC[C@]2(C)C(=O)CC[C@@H]12
Reaction SMILES (left to right): CCCCC(=O)[O-].[H][C@@]12CC=C3C[C@@H](OS(=O)(=O)[O-])CC[C@]3(C)[C@@]1([H])CC[C@]1(C)C(=O)CC[C@@]21[H]>>CCCCC(=O)[O-].[H][C@@]12CC=C3C[C@@H](OS(=O)(=O)[O-])CC[C@]3(C)[C@@]1([H])CC[C@]1(C)C(=O)CC[C@@]21[H]
Status: approved, transport across a membrane, chemically balanced.

Enzymes curated in Swiss-Prot (2 proteins, 2 organisms):
- Bos taurus (Bovine): SLC22A9, Organic anion transporter 7 (Q2KIV1; by similarity)
- Homo sapiens (Human): SLC22A9, Organic anion transporter 7 (Q8IVM8; curator inference; PMID:17393504, PMID:28945155)

Literature: PMID:17393504
